Organism: Streptococcus pyogenes serotype M12 (strain MGAS9429)

Sub-pathway: D-fructose 6-phosphate from N-acetylneuraminate
Step 3 of 5: N-acetylmannosamine-6-phosphate 2-epimerase, gene nanE (MGAS9429_Spy0213), UniProt Q1JNJ8, EC 5.1.3.9
  an N-acyl-D-mannosamine 6-phosphate => an N-acyl-D-glucosamine 6-phosphate [RHEA:23932]
  aldehydo-N-acetyl-D-mannosamine 6-phosphate => N-acetyl-D-glucosamine 6-phosphate [RHEA:25257]
  Evidence for the pathway: by sequence model

Pathway: N-acetylneuraminate degradation (amino-sugar metabolism) in Streptococcus pyogenes serotype M12 (strain MGAS9429).
